Pathway figure: Salivary gland proteins alterations in the diabetic milieu
Paper: Salivary gland proteins alterations in the diabetic milieu. Malak Fouani, et al. J Mol Histol. 2021;52(5):893-904. PMC8487876, F2

Caption: Salivary secretion pathway in DM. Consistent hyperglycemia will lead to an increased state of oxidative stress that ultimately impacts salivary secretion and flow. In diabetes, M3R’s binding sites, affinity and drug susceptibility are decreased which in turn result in a lower intracellular Ca2 + ([Ca2 +]i). Combined with a decrease in BH4, a cofactor necessary for the dimerization of uNOS into cNOS, NOS activation is decreased paralleled by a reduction in NO catalyzation and AQP5 translocation. cGMP production is decreased due to NO deficiency and fails to open ion channels (i.e. K + channels, Cl- channels, Na + /K + pumps) to initiate salivary secretion. The obstruction of this pathway in DM leads to reduced salivary flow, secretions and histomorphological changes accompanied by acinar cells degeneration. Administration of pilocarpine, a cholinergic agonist, slightly alleviates those effects, whereas insulin, LLLT and IXD work directly on recruiting and upregulating AQP5 to reverse those effects. M3R, Muscarinic M3 receptor; [Ca2 +]i, intracellular calcium; uNOS, uncoupled nitric oxide synthase; cNOS, coupled nitric oxide synthase; NO, nitric oxide; cGMP, cyclic guanylate monophosphate; AQP5, aquaporin 5; LLLT, low-level laser therapy; IXD, ixeris dentata
